vitamin B6 degradation I (MetaCyc pathway; reactions matched in BKMS-react)

- pyridoxine 4-oxidase (EC 1.1.3.12); pyridoxal 5'-phosphate synthase (EC 1.4.3.5) [Homo sapiens PNPO; Mus musculus Pnpo; Saccharomyces cerevisiae S288C PDX3; Escherichia coli K-12 pdxH; Arabidopsis thaliana PPOX1, PPOX2]: pyridoxine + O2 = pyridoxal + H2O2
   note: natural substrates
   ids: KEGG R01711; MetaCyc PYRIDOXINE-4-OXIDASE-RXN; BRENDA BR36730
- pyridoxamine-pyruvate transaminase (EC 2.6.1.30): pyridoxamine + pyruvate = pyridoxal + L-alanine
   note: natural substrates
   ids: KEGG R01712; MetaCyc 2.6.1.30-RXN; SABIO-RK 1824; BRENDA BR47682
- 4-pyridoxic acid dehydrogenase (EC 1.1.99.42): 4-pyridoxate + acceptor = 5-formyl-3-hydroxy-2-methylpyridine-4-carboxylate + reduced acceptor
   note: 4-pyridoxate dehydrogenase; natural substrates, generic
   ids: KEGG R02993; MetaCyc RXN-8757; BRENDA BR52386
- 3-hydroxy-2-methylpyridine-5-carboxylate monooxygenase (EC 1.14.13.242): 3-hydroxy-2-methylpyridine-5-carboxylate + dioxygen + NADPH = E-2-(acetamidomethylidene)succinate + NADP+
   note: natural substrates
   ids: MetaCyc 1.14.12.4-RXN
- 3-hydroxy-2-methylpyridinecarboxylate dioxygenase (EC 1.14.12.4): 3-hydroxy-2-methylpyridine-5-carboxylate + dioxygen + NADH = E-2-(acetamidomethylidene)succinate + NAD+
   note: natural substrates
   ids: MetaCyc 1.14.12.4-RXN_WOP
- pyridoxal 4-dehydrogenase (EC 1.1.1.107): pyridoxal + NAD+ = 4-pyridoxolactone + NADH + H+
   note: natural substrates
   ids: KEGG R01707; MetaCyc PYRIDOXAL-4-DEHYDROGENASE-RXN; SABIO-RK 1819; BRENDA BR29173
- no enzyme assigned; 5-formyl-3-hydroxy-2-methylpyridine 4-carboxylic acid 5-dehydrogenase (EC 1.2.1.100): 5-formyl-3-hydroxy-2-methylpyridine-4-carboxylate + NAD+ + H2O = 3-hydroxy-2-methylpyridine-4,5-dicarboxylate + NADH + H+
   note: natural substrates
   ids: KEGG R04524; MetaCyc RXN-8756; SABIO-RK 4202; BRENDA BR52387
- 2-(acetamidomethylene)succinate hydrolase (EC 3.5.1.29): E-2-(acetamidomethylidene)succinate + H2O + H+ = succinate semialdehyde + acetate + CO2 + ammonium
   note: natural substrates
   ids: MetaCyc 3.5.1.29-RXN; BRENDA BS413145
- 4-pyridoxolactonase (EC 3.1.1.27): 4-pyridoxolactone + H2O = 4-pyridoxate
   note: natural substrates
   ids: KEGG R02992; MetaCyc 4-PYRIDOXOLACTONASE-RXN; BRENDA BR10650
- 3-hydroxy-2-methylpyridine-4,5-dicarboxylate 4-decarboxylase (EC 4.1.1.51): 3-hydroxy-2-methylpyridine-4,5-dicarboxylate = 3-hydroxy-2-methylpyridine-5-carboxylate + CO2
   note: natural substrates
   ids: KEGG R03461; MetaCyc 4.1.1.51-RXN; BRENDA BR311
Gene names in square brackets are Swiss-Prot proteins with that EC number.